ropinirole
Homo sapiens, Comparative Toxicogenomics Database, MeSH C046649

Ropinirole results in increased phosphorylation of protein:
- MAPK1, MAPK3 (PMID 18242171)

Ropinirole results in increased expression of protein:
- BCL2 (PMID 18242171)

Interactions in context:
- ropinirole inhibits the reaction [Rotenone results in increased cleavage of CASP3 protein] (PMID 18242171)
- ropinirole inhibits the reaction [Rotenone results in increased cleavage of CASP9 protein] (PMID 18242171)
- ropinirole binds to and results in increased activity of DRD2 protein (PMID 18393062)
- ropinirole binds to and results in increased activity of DRD3 protein (PMID 18242171, 18393062)
- ropinirole binds to and results in increased activity of DRD4 protein (PMID 18393062)
- ropinirole inhibits the reaction [Rotenone results in increased phosphorylation of JUN protein] (PMID 18242171)

Effects on cell and tissue processes:
- [ropinirole binds to and results in increased activity of DRD3 protein] inhibits the reaction [Rotenone results in increased apoptotic process], in Neurons, Cell Line, Tumor (PMID 18242171)
- ropinirole inhibits the reaction [Rotenone results in increased MAPK cascade], in Neurons, Cell Line, Tumor (PMID 18242171)
